An enzyme

[Reaction]
  2-oxoglutarate = succinate semialdehyde + CO2

[Reactions in KEGG]
  2-Oxoglutarate <=> Succinate semialdehyde + CO2 (R00272)

[Substrates]
  2-oxoglutarate

[Products]
  succinate semialdehyde; CO2

The enzyme described above: 2-oxoglutarate decarboxylase
EC 4.1.1.71
Class: Lyases > Carbon-carbon lyases > Carboxy-lyases
Systematic name: 2-oxoglutarate carboxy-lyase (succinate-semialdehyde-forming)
Also called: oxoglutarate decarboxylase; alpha-ketoglutarate decarboxylase; alpha-ketoglutaric decarboxylase; pre-2-oxoglutarate decarboxylase; 2-oxoglutarate carboxy-lyase

[Comment]
  Requires thiamine diphosphate. Highly specific.

[Orthologs]
  multifunctional 2-oxoglutarate metabolism enzyme (kgd, K01616)

[History]
  EC 4.1.1.71 created 1989

[References]
  Shigeoka S et al. Occurrence of thiamin pyrophosphate-dependent 2-oxoglutarate decarboxylase in mitochondria of Euglena gracilis. FEBS Lett 195:43-47 (1986)
